Prssly (MGI:MGI:5581670)
Organism: Mus musculus
Type: Gene Ontology causal activity model
Gene products: Prssly

Activities:
1. activity of Prssly [GO_REF:0000015]
Other statements:
- Prssly (active in cellular_component) [GO_REF:0000015]